NF1
Type: protein
Organism: Homo sapiens
Identifier: P21359
Protein name: Neurofibromin

Curated causal relations that act on it:
1. SPRED1 (Sprouty-related, EVH1 domain-containing protein 1) up-regulates the quantity of NF1 by binding.
  Evidence (PMID 32697994; Homo sapiens, HEK-293 cell): Sprouty-related, EVH1 domain-containing (SPRED) proteins negatively regulate RAS/mitogen-activated protein kinase (MAPK) signaling following growth factor stimulation. This inhibition of RAS is thought to occur primarily through SPRED1 binding and recruitment of neurofibromin, a RasGAP, to the plasma membrane. Here, we report the structure of neurofibromin (GTPase-activating protein [GAP]-related domain) complexed with SPRED1 (EVH1 domain) and KRAS. The structure provides insight into how the membrane targeting of neurofibromin by SPRED1 allows simultaneous interaction with activated KRAS.
2. TWIST1 (Twist-related protein 1) represses the expression of NF1 by transcriptional regulation (indirect).
  Evidence (PMID 19051271; Homo sapiens, HGC-27 cell): we performed microarray analysis to compare the gene expression profiles in HGC-27 cells, with or without small interfering RNA (siRNA)-mediated depletion of TWIST. Our results showed that NF1, RAP1A, SRPX, RBL2, PFDN4, ILK, F2R, ERBB3, and MYB were up-regulated, whereas AKR1C2, FOS, GDF15, NR2F1, ATM, and CTPS were down-regulated after TWIST depletion
3. TWIST2 (Twist-related protein 2) represses the expression of NF1 by transcriptional regulation (indirect).
  Evidence (PMID 19051271; Homo sapiens, HGC-27 cell): we performed microarray analysis to compare the gene expression profiles in HGC-27 cells, with or without small interfering RNA (siRNA)-mediated depletion of TWIST. Our results showed that NF1, RAP1A, SRPX, RBL2, PFDN4, ILK, F2R, ERBB3, and MYB were up-regulated, whereas AKR1C2, FOS, GDF15, NR2F1, ATM, and CTPS were down-regulated after TWIST depletion
4. RNF7 (RING-box protein 2) down-regulates the activity of NF1 by ubiquitination.
  Evidence (PMID 23136067; Homo sapiens): SAG (Sensitive to Apoptosis Gene), also known as RBX2 (RING box protein 2), ROC2 (Regulator of Cullins 2), or RNF7 (RING Finger Protein 7), was originally cloned in our laboratory as a redox inducible antioxidant protein and later characterized as the second member of the RBX/ROC RING component of the SCF (SKP1-CUL-F-box Proteins) E3 ubiquitin ligase. by forming a complex with other components of the SCF E3 ligase, SAG promotes ubiquitination and degradation of a number of protein substrates, including c-JUN, DEPTOR, HIF-1α, IκBα, NF1, NOXA, p27, and procaspase-3, thus regulating various signaling pathways and biological processes.